Timmdc1 (MGI:MGI:1922139)
Organism: Mus musculus
Type: Gene Ontology causal activity model

Annotated activities:
- Timmdc1 has no recorded molecular function [no data found: GO_REF:0000015]
- Timmdc1 has no recorded biological process [no data found: GO_REF:0000015]
Other statements:
- Timmdc1 (located in mitochondrion) [high throughput direct assay: PMID 18614015]